Pathway figure: Reprogramming arginine metabolism drives tumor malignancy
Paper: The arginine metabolism battlefield: how metabolite exchange in the tumor microenvironment shapes an immunosuppressive ecosystem. Yinghua Zhu, et al. Cancer Biol Med. 2025 Aug 15;22(8). PMC12418263, F2
Candidate Homo sapiens genes, from OCR of the figure and alias matching: ASS1, ARG1, ARG2, ODC1, SRM, SMS, PPARG, TDG, CCL22, GZMB, CD4

Caption: Reprogramming arginine metabolism drives tumor malignancy. ① Tumor cells secrete M-CSF and small molecules like lactic acid, thereby inducing polarization of TAMs and upregulating expression of ARG1 or ARG2. ② Through the coordinated action of a series of enzymes, including ARG1/ARG2, ODC1, SRM, and SMS, TAMs convert arginine into spermine. ③ Tumor cells with high arginine-synthesizing capacity can supply arginine to TAMs, thus facilitating the generation of spermine in TAMs. Upon an increase in spermine levels, ④ spermine suppresses the anti-tumor activities of CD4+ T, CD8+ T, and NK cells by upregulating the expression of immune-inhibitory factors, such as PD-L1, TGF-β, and IL-10 in TAMs. ⑤ Alternatively, spermine directly activates proliferation-associated signaling pathways within tumor cells, such as the PI3K/AKT and MAPK/ERK pathways, further fueling the malignant progression of tumors. ASS1, argininosuccinate synthase 1; ARG1, arginase 1; ARG2, arginase 2; IL-10, interleukin-10; M-CSF, macrophage colony-stimulating factor; ODC1, ornithine decarboxylase 1; PD-L1, programmed death-ligand 1; SRM, spermidine synthase; SMS, spermine synthase; TAMs, tumor-associated macrophages; TGF-β, transforming growth factor-beta
